Caption: Scheme demonstrating the processes of synthesis and assimilation of R5P in E. coli cells. The anabolic synthesis of pentose phosphates (aPPP) occurs in E. coli upon inactivation of the oxidative branch by zwf mutation (A) and replacement activity of transaldolase TalAB (B1) by the glycolysis enzymes aldolase FbaA, phosphatase GlpX, and phosphofructokinase Pfk (B2). (C) Derepression of purine nucleotide synthesis by inactivation of the PurR repressor enhances the efflux of R5P from the PPP. The serine-glycine pathway is also under the control of PurR and is another source of generation of reducing equivalents of NADPH. (D) Catabolism of ribonucleosides makes a significant contribution to the intracellular pool of R5P. The final stage of the conversion of ribose-1-phosphate to R5P is carried out by phosphopentomutase deoB. (E) Sedoheptulose-7-phosphate, which is involved in the formation of the futile cycle of aPPP, serves as a precursor to the lipopolysaride component ADP-heptose. Abbreviations used: G6P, glucose-6-phosphate; 6 PG, 6-phosphogluconate; Ru5P, ribulose-5-phosphate; R5P, ribose-5-phosphate; X5P, xylulose-5-phosphate; S7P, sedoheptulose-7-phosphate; DHAP, dihydroxyacetone phosphate; E4P, erythrose-4-phosphate; F6P, fructose-6-phosphate; GAP, glyceraldehyde-3-phosphate; THF, tetrahydrofolate; TCA, tricarboxylic acid cycle
Paper: Ribose-5-phosphate metabolism protects E. coli from antibiotic lethality. Tatyana Seregina, et al. mBio. 2025 Aug;16(8). PMC12345141, F1
Pathway figure: Scheme demonstrating the processes of synthesis and assimilation of R5P in E
